# LPCAT4 (Lysophospholipid acyltransferase LPCAT4, Q643R3), Homo sapiens

Lipid metabolism enzyme curated in SwissLipids (SLP:000000294). Curated reactions: 16.

1. (9Z)-octadecenoyl-CoA + 1-O-(alk-1Z-enyl)-sn-glycero-3-phosphoethanolamine => CoA + 1-(Z)-alk-1-enyl-2-oleoyl-sn-glycero-3-phosphoethanolamine zwitterion (RHEA:37632)
2. (5Z,8Z,11Z,14Z)-eicosatetraenoyl-CoA + 1-O-(alk-1Z-enyl)-sn-glycero-3-phosphoethanolamine => CoA + 1-O-(1Z)-alkenyl-2-(5Z,8Z,11Z,14Z)-eicosatetraenoyl-sn-glycero-3-phosphoethanolamine (RHEA:37636)
3. hexadecanoyl-CoA + 1-O-(alk-1Z-enyl)-sn-glycero-3-phosphoethanolamine => CoA + 1-O-(1Z)-alkenyl-2-hexadecanoyl-sn-glycero-3-phosphoethanolamine (RHEA:37756)
4. 1-O-(alk-1Z-enyl)-sn-glycero-3-phosphoethanolamine + octadecanoyl-CoA => CoA + 1-O-(1Z)-alkenyl-2-octadecanoyl-sn-glycero-3-phosphoethanolamine (RHEA:37760)
5. octanoyl-CoA + 1-O-(alk-1Z-enyl)-sn-glycero-3-phosphoethanolamine => CoA + 1-O-(1Z)-alkenyl-2-octanoyl-sn-glycero-3-phosphoethanolamine (RHEA:37764)
6. 1-acyl-sn-glycero-3-phosphoethanolamine + (9Z)-octadecenoyl-CoA => CoA + 1-acyl-2-(9Z)-octadecenoyl-sn-glycero-3-phosphoethanolamine (RHEA:37732)
7. (5Z,8Z,11Z,14Z)-eicosatetraenoyl-CoA + 1-acyl-sn-glycero-3-phosphoethanolamine => 1-acyl-2-(5Z,8Z,11Z,14Z)-eicosatetraenoyl-sn-glycero-3-phosphoethanolamine + CoA (RHEA:37576)
8. hexadecanoyl-CoA + 1-acyl-sn-glycero-3-phosphoethanolamine => 1-acyl-2-hexadecanoyl-sn-glycero-3-phosphoethanolamine + CoA (RHEA:37768)
9. 1-acyl-sn-glycero-3-phosphoethanolamine + octadecanoyl-CoA => 1-acyl-2-octadecanoyl-sn-glycero-3-phosphoethanolamine + CoA (RHEA:37772)
10. 1-acyl-sn-glycero-3-phosphoethanolamine + octanoyl-CoA => CoA + 1-acyl-2-octanoyl-sn-glycero-3-phosphoethanolamine (RHEA:37776)
11. 1-octadecanoyl-sn-glycero-3-phospho-(1'-sn-glycerol) + (9Z)-octadecenoyl-CoA => CoA + 1-octadecanoyl-2-(9Z-octadecenoyl)-sn-glycero-3-phospho-(1'-sn-glycerol) (RHEA:37648)
12. (5Z,8Z,11Z,14Z)-eicosatetraenoyl-CoA + 1-octadecanoyl-sn-glycero-3-phospho-(1'-sn-glycerol) => 1-octadecanoyl-2-(5Z,8Z,11Z,14Z-eicosatetraenoyl)-sn-glycero-3-phospho-(1'-sn-glycerol) + CoA (RHEA:37780)
13. 1-O-hexadecyl-sn-glycero-3-phosphocholine + (9Z)-octadecenoyl-CoA => CoA + 1-O-hexadecyl-2-(9Z-octadecenoyl)-sn-glycero-3-phosphocholine (RHEA:37784)
14. 1-O-hexadecyl-sn-glycero-3-phosphocholine + (5Z,8Z,11Z,14Z)-eicosatetraenoyl-CoA => CoA + 1-O-hexadecyl-2-(5Z,8Z,11Z,14Z-eicosatetraenoyl)-sn-glycero-3-phosphocholine (RHEA:37788)
15. (9Z)-octadecenoyl-CoA + 1-acyl-sn-glycero-3-phosphocholine => 1-acyl-2-oleoyl-sn-glycero-3-phosphocholine + CoA (RHEA:33360)
16. (9Z)-octadecenoyl-CoA + 1-hexadecanoyl-sn-glycero-3-phospho-L-serine => 1-hexadecanoyl-2-(9Z-octadecenoyl)-sn-glycero-3-phospho-L-serine + CoA (RHEA:37532)